Organism: Homo sapiens

Regulation collected from pathway and interaction resources:
- Binding partners, no direction known: KRTAP3-2 [HuRI, IntAct; PMID 25416956, 31515488, 32296183]; PLSCR1 [HPRD, SPIKE; PMID 16189514, 17145710]; YIPF4 [BioGRID, HPRD, HuRI, IntAct, SPIKE; PMID 21757827, 16189514, 25416956, 32296183, 17145710]

Intercellular roles and location: intracellular, plasma membrane, transmembrane

Target: YIPF3
Identifier: Q9GZM5
Protein name: Protein YIPF3